A KEGG ortholog group

[Pathways]
  Cytokine-cytokine receptor interaction (map04060)
  Viral protein interaction with cytokine and cytokine receptor (map04061)
  JAK-STAT signaling pathway (map04630)

[Functional classification]
  KEGG Orthology (KO) > Brite Hierarchies > Protein families: signaling and cellular processes > Cytokine receptors
  Cytokine receptors > Interleukin receptor families > IL10/28 receptor family

Name of this ortholog: interleukin 22 receptor alpha 1
KEGG ortholog K05138
Symbol: IL22RA1

[Genes in model organisms]
  Homo sapiens (human): IL22RA1
  Mus musculus (house mouse): Il22ra1
  Rattus norvegicus (rat): Il22ra1

[References]
  Xie MH et al. Interleukin (IL)-22, a novel human cytokine that signals through the interferon receptor-related proteins CRF2-4 and IL-22R. J Biol Chem 275:31335-9 (2000) doi:10.1074/jbc.M005304200
